Von Hippel–Lindau/hypoxia-inducible factor oxygen-sensing pathway and its relevance in clear-cell renal cell carcinoma.Note: Copyright © 2010, Elsevier
Potential role of 124I-girentuximab in the presurgical diagnosis of clear-cell renal cell cancer. Marc C Smaldone, et al. Biologics. 2012;6:395-407. PMC3508606, Figure 2

The Von Hippel–Lindau/hypoxia-inducible factor oxygen-sensing pathway and its relevance in clear-cell renal cell carcinoma.Note: Copyright © 2010, Elsevier. Reproduced with permission from Stillebroer AB, Mulders PF, Boerman OC, Oyen WJ, Oosterwijk E. Carbonic anhydrase IX in renal cell carcinoma: implications for prognosis, diagnosis, and therapy. Eur Urol. 2010;58(1):75–83.Abbreviations: PHD, prolyl 4-hydroxylase domain; HIF, hypoxia-inducible factor; VHL, Von Hippel–Lindau; PDGF, platelet-derived growth factor; VEGF, vascular endothelial growth factor; CAIX, carbonic anhydrase IX.

Text mining of the figure suggests these Homo sapiens genes: ARNT2, ARNT, HIF1A, VHL, VEGFA, EPAS1, HIF3A, PGF, CA9, VEGFC, VEGFD, VEGFB, PDGFC, PDGFD, PDGFB, PDGFA
